# bZIP transcription factor complex, ATF2-JUND
Organism: Homo sapiens
Complex Portal accession: CPX-6422
Also called: JUND-ATF2 transcription factor complex
Assembly: Heterodimer

Transcription factor complex which binds to a specific DNA consensus sequence to regulate transcription. The DNA recognition sequence depends on the composition of the bZIP dimer with the complex either binding to the preferred region of one of the partners or to a novel bZIP cognate site.

Properties: Dimerization is mediated by the basic leucine-zipper (bZIP) 60-80 amino acid domain, consisting of a highly conserved DNA binding basic region and a more diversified leucine zipper dimerization region. The latter domain adopts an alpha helical structure where leucine, or leucine-like, side chains line up on the same side of the helix and interact with the alpha helix of the leucine zipper of the other family member to enable dimer formation. DNA binding specificity appears to be linked to low-affinity binding sites which guide transcription factors to their cognate target sites.

Gene Ontology: regulation of transcription by RNA polymerase II (GO:0006357); nucleus (GO:0005634); RNA polymerase II transcription regulatory region sequence-specific DNA binding (GO:0000977); DNA-binding transcription factor activity, RNA polymerase II-specific (GO:0000981); RNA polymerase II transcription regulator complex (GO:0090575)

Components:
1. ATF2 (Cyclic AMP-dependent transcription factor ATF-2, UniProt P15336), 1 copy
2. JUND (Transcription factor JunD, UniProt P17535), 1 copy

Evidence: physical interaction evidence used in manual assertion (ECO:0000353); intact:EBI-10891763
References: PMID 20102225, PMID 31799611, PMID 28186491, PMID 23661758